Pathway figure: XBP1 is the Missing Link between the UPR and O-GlcNAcylation
Paper: Finding the Missing Link between the Unfolded Protein Response and O-GlcNAcylation in the Heart. Christopher C. Glembotski. Circ Res. 2014 Aug 29;115(6):546-548. PMC4153403, F1

Caption: (A) XBP1 is the Missing Link between the UPR and O-GlcNAcylation. The contributions made by Wang et al are shown in blue. (B) Proteins are glycosylated in different cell compartments. (C) A key substrate for O-GlcNAcylation, which is used by the enzyme OGT (O-GlcNAc transferase), is UDP-GlcNAc (uridine diphosphate N-acetyl glucosamine). (D) UDP-GlcNAc is generated by the hexose biosynthetic pathway (HBP). O-GlcNAc groups can be removed from proteins by OGA (O-GlcNAcase). The contributions made by Wang et al are shown in blue.
